3,5,7,9,11,13,15,17,19-nonaoxoicosanoyl-[PKS-acp] (cpd36935) in ModelSEED biochemistry

formula C34H46N3O18PR2S, charge 0; SMILES *[NH2+][C@@H](COP(=O)([O-])OCC(C)(C)[C@@H](O)C(=O)NCCC(=O)NCCSC(=O)CC(=O)CC(=O)CC(=O)CC(=O)CC(=O)CC(=O)CC(=O)CC(=O)CC(C)=O)C(*)=O

Synonyms: Nonaoxoicosanoyl-ACPs

MetaCyc Nonaoxoicosanoyl-ACPs

Formed in:
- Acetyl-CoA + 9 H+ + 9 Malonyl-CoA + Polyketide-ACP-Proteins <=> 10 CoA + 9 CO2 + 3,5,7,9,11,13,15,17,19-nonaoxoicosanoyl-[PKS-acp] (rxn47323)
Consumed in:
- 3,5,7,9,11,13,15,17,19-nonaoxoicosanoyl-[PKS-acp] <=> H2O + Mithramycin-Intermediate-I (rxn43186)